Tfb2m (MGI:MGI:107937)
Organism: Mus musculus
Type: Gene Ontology causal activity model

Other statements:
- Tfb2m (located in mitochondrion) [high throughput direct assay: PMID 18614015]